IL-17 signaling pathway in mucosal candidiasis
Infections in the monogenic autoimmune syndrome APECED. Vasileios Oikonomou, et al. Curr Opin Immunol. ;72:286-297. PMC8578378, F1

Type-17 cells (i.e., αβ T-cells, γδ T-cells, ILCs) produce IL-17A and IL-17F homodimers as well as an IL-17AF heterodimer. The relative signaling activity of these cytokines is IL-17A>IL-17AF>IL-17F. These cytokines signal through a heterodimeric receptor of IL-17RA and IL-17RC. Biologics targeting this pathway [and others targeting IL-12p40 or IL-23p19 upstream of Th17 development (not depicted)] are in clinical use. Inborn errors of IL-17 immunity (IL-17RA, IL-17RC, ACT1/TRAF3IP2, IL-17F) result in CMC. Other CMC-manifesting monogenic diseases include AD-HIES due to dominant-negative mutations in STAT3, gain-of-function mutations in STAT1, and inherited deficiencies in JNK1, DOCK8, ZNF341, CARD9, IL-12βR1, IL-12p40, and RORC. These patients manifest varying degrees of decreased peripheral blood Th17 cells and/or impaired secretion of type-17 cytokines by peripheral blood T-cells. Signaling by IL-17 on responsive (primarily non-hematopoietic) cells mediates immunity to mucosal candidiasis through induction of antimicrobial peptides and neutrophil-recruiting cytokines and chemokines. IL-22, which is also produced by type-17 cells (i.e., αβ T-cells, γδ T-cells, ILCs), binds to its heterodimeric receptor of IL-22R1 and IL-10RB and promotes regenerative signals to replenish the IL-17RA-expressing oral suprabasal epithelial layer. There are no inborn errors of IL-22 immunity underlying CMC, and patients with loss-of-function mutations in the IL-22 receptor subunit IL10RB, whose cells do not respond to IL-22, do not manifest CMC. ILCs, innate lymphoid cells; CMC, chronic mucocutaneous candidiasis; AD-HIES, autosomal-dominant hyper-IgE syndrome; TRAF3IP2, TRAF3 interacting protein 2; JNK1, c-Jun N-terminal kinase 1; CARD9, Caspase recruitment domain-containing protein 9; RORC, RAR related orphan receptor C; DOCK8, dedicator of cytokinesis 8; ZNF341, zinc finger protein 341; STAT, signal transducer and activator of transcription. The figure was made on BioRender.

Candidate Homo sapiens genes, from OCR of the figure and alias matching: IL17A, IL17RC, S100A8, JAK1, TYK2
